Organisms with evidence: Klebsiella aerogenes, Bacillus subtilis subsp. subtilis str. 168, Thermotoga maritima
Source: MetaCyc
The source copy stores no step order; order and directions below are inferred from shared metabolites.

Reaction steps:
1. myo-inositol + NAD+ <=> scyllo-inosose + NADH + H+ (EC 1.1.1.18)
   enzyme: myo-inositol 2-dehydrogenase [Enterobacter aerogenes], encoded by iolG (A0A0H3FQ94); inhibited by 1-keto-D-chiro-inositol
   enzyme: myo-inositol 2-dehydrogenase [Bacillus subtilis], encoded by iolG (BSU39700)
   enzyme: myo-inositol 2-dehydrogenase [Thermotoga maritima], encoded by iolG (TM_0414)
2. scyllo-inosose + NAD+ => 3-dehydro scyllo-inosose + NADH + H+ (EC 1.1.1.-)
   enzyme: 2-inosose 4-dehydrogenase [Thermotoga maritima], encoded by iolM (TM_0412)
3. 3-dehydro scyllo-inosose + H2O => 5-dehydro-L-gluconate + H+
   enzyme: 2,4-didehydro-inositol hydratase [Thermotoga maritima], encoded by iolN (TM_0413); cofactors: Zn2+
4. 5-dehydro-L-gluconate => D-tagaturonate (EC 5.3.3.-)
   enzyme: 5-dehydro-L-gluconate epimerase [Thermotoga maritima], encoded by iolO (TM_0416)
5. D-tagaturonate => D-fructuronate (EC 5.1.2.7)
   enzyme: D-tagaturonate epimerase [Thermotoga maritima], encoded by uxaE (TM_0440)

Genes (5): iolG, iolM, iolN, iolO, uxaE

Pathway name: myo-inositol degradation II

Identifier: PWY-7241
Pathway class: Alditol Degradation
Expected taxonomic range: Bacteria
